MNXR102154: OCTDP 5tm

Reaction: All-trans-Octaprenyl diphosphate (5 repeating units) (MNXM15817) [side 1] = All-trans-Octaprenyl diphosphate (5 repeating units) (MNXM15817) [side 2]
Mass and charge balanced. Transport between compartments.
Compounds:
- All-trans-Octaprenyl diphosphate (5 repeating units) (MNXM15817; biggM:octdp_5)

The same reaction in each source database:
- BiGG OCTDP_5tm (OCTDP 5tm): All-trans-Octaprenyl diphosphate (5 repeating units) [mitochondrion] = All-trans-Octaprenyl diphosphate (5 repeating units) [cytosol]
